Transcription factor: MAX (MYC associated transcriptional regulator X)
Species: Homo sapiens
Database: CollecTRI
Content: signed transcription factor to target gene interactions collected from curated and text-mined resources

Activated targets (7):
- PAX3 (paired box 3): ExTRI, GEREDB, NTNU curated; PMID 12095979
- ODC1 (ornithine decarboxylase 1): DoRothEA-A, ExTRI, GEREDB, HTRI, NTNU curated, TRRUST; PMID 12565711, 18806825, 19578763, 7478599, 7822433, 8262968, 8356088, 8637719, 9294616, 9343440
- SERF2 (small EDRK-rich factor 2): DoRothEA-A; PMID 22951020
- YBX1 (Y-box binding protein 1): ExTRI, NTNU curated; PMID 12080043
- PKLR (pyruvate kinase L/R): ExTRI, NTNU curated; PMID 17341548
- MLXIPL (MLX interacting protein like): GEREDB; PMID 17341548
- CHI3L1 (chitinase 3 like 1): GEREDB; PMID 17160890

Repressed targets (6):
- CCNB1 (cyclin B1): ExTRI, GEREDB; PMID 8808703
- CCND1 (cyclin D1): ExTRI, NTNU curated; PMID 8196642
- MYC (MYC proto-oncogene, bHLH transcription factor): ExTRI, NTNU curated, TRRUST; PMID 7700652, 9797456
- NDRG1 (N-myc downstream regulated 1): ExTRI, GEREDB, NTNU curated; PMID 10381566
- PDLIM7 (PDZ and LIM domain 7): ExTRI, NTNU curated; PMID 10074148, 17546492
- SERPINE1 (serpin family E member 1): ExTRI, NTNU curated; PMID 12551947

Targets with no sign in the literature, counted as activated by default (37):
- MIR22 (microRNA 22): ExTRI; PMID 23671190
- TRRAP (transformation/transcription domain associated protein): ExTRI; PMID 11511535
- MAPK1 (mitogen-activated protein kinase 1): ExTRI; PMID 21933022
- CDKN1B (cyclin dependent kinase inhibitor 1B): ExTRI, IntAct; PMID 11313917, 18393360
- GPT (glutamic--pyruvic transaminase): ExTRI; PMID 20454512
- DDIT3 (DNA damage inducible transcript 3): HTRI; PMID 15021909
- CEBPA (CCAAT enhancer binding protein alpha): ExTRI, NTNU curated; PMID 17082780
- CSF3R (colony stimulating factor 3 receptor): ExTRI; PMID 17082780
- SLC25A1 (solute carrier family 25 member 1): ExTRI; PMID 21722518
- GNG3 (G protein subunit gamma 3): ExTRI; PMID 17434984
- BRD7 (bromodomain containing 7): ExTRI, TRRUST; PMID 19111069
- FMR1 (fragile X messenger ribonucleoprotein 1): ExTRI; PMID 15175277
- TKT (transketolase): ExTRI; PMID 8788173
- FASLG (Fas ligand): ExTRI, TRRUST; PMID 10734130, 11050389, 15302589
- IL6 (interleukin 6): ExTRI; PMID 8068947
- ID2 (inhibitor of DNA binding 2): ExTRI; PMID 12824180
- SIN3A (SIN3 transcription regulator family member A): ExTRI; PMID 7889570
- CEBPD (CCAAT enhancer binding protein delta): ExTRI; PMID 17471507, 20426839
- HNRNPU (heterogeneous nuclear ribonucleoprotein U): ExTRI; PMID 19578763
- THBS1 (thrombospondin 1): ExTRI; PMID 10871348, 20876797
- CXCR4 (C-X-C motif chemokine receptor 4): ExTRI, NTNU curated; PMID 11145693
- TP53 (tumor protein p53): ExTRI; PMID 10348347, 7969121
- MXD1 (MAX dimerization protein 1): ExTRI; PMID 8224841
- PPIG (peptidylprolyl isomerase G): ExTRI; PMID 17434984
- MYCT1 (MYC target 1): ExTRI; PMID 11909865
- STAT5A (signal transducer and activator of transcription 5A): ExTRI; PMID 10406460
- CD80 (CD80 molecule): ExTRI; PMID 21722518
- OPRK1 (opioid receptor kappa 1): ExTRI; PMID 15800190
- MAX (MYC associated transcriptional regulator X): ExTRI; PMID 18314492, 23671190, 8385351, 8521822, 8649388
- GADD45A (growth arrest and DNA damage inducible alpha): HTRI; PMID 15021909
- UGT1A1 (UDP glucuronosyltransferase family 1 member A1): ExTRI; PMID 17434984
- DDR2 (discoidin domain receptor tyrosine kinase 2): ExTRI; PMID 18664364
- CCND2 (cyclin D2): ExTRI; PMID 10508165, 11511535
- NRP1 (neuropilin 1): ExTRI; PMID 21482825
- TERT (telomerase reverse transcriptase): ExTRI, NTNU curated, TRRUST; PMID 10606235, 11274400, 12821782, 12941894, 12970752, 15665468, 19003324, 19787269, 20723213, 21807113, 21855630
- PTMA (prothymosin alpha): ExTRI; PMID 8196628
- TCEAL7 (transcription elongation factor A like 7): ExTRI; PMID 18806825
